MNXR165990: reaction in the MetaNetX namespace

Reaction: N(6)-(D-psicosyl)-L-lysyl-[protein] (MNXM1091160) + H2O (WATER) = L-lysyl-[protein] (MNXM1091310) + D-allose (MNXM732104)
Not balanced or not checked.
Compounds:
- N(6)-(D-psicosyl)-L-lysyl-[protein] (MNXM1091160; rheaG:15796)
- H2O (WATER; mnx:WATER), H2O, charge 0, SMILES [H]O[H]
- L-lysyl-[protein] (MNXM1091310; rheaG:9752)
- D-allose (MNXM732104; chebi:40822), C6H12O6, charge 0, SMILES O=C[C@H](O)[C@H](O)[C@H](O)[C@H](O)CO

The same reaction in each source database:
- Rhea 18961: D-allose + L-lysyl-[protein] = N(6)-(D-psicosyl)-L-lysyl-[protein] + H2O
